MNXR150664: 9beta-pimara-7,15-dien-19-al,[reduced NADPH---hemoprotein reductase]:oxygen 19-oxidoreductase

Reaction: 9beta-pimara-7,15-dien-19-al + [Reduced NADPH---hemoprotein reductase] + O2 = 9beta-pimara-7,15-dien-19-oate + [Oxidized NADPH---hemoprotein reductase] + H2O
Not balanced or not checked.
Compounds:
- 9beta-pimara-7,15-dien-19-al (MNXM2959; chebi:63658), C20H30O, charge 0, SMILES C=C[C@]1(C)CC[C@@H]2C(=CC[C@@H]3[C@]2(C)CCC[C@]3(C)C=O)C1
- [Reduced NADPH---hemoprotein reductase] (MNXM728239; keggC:C03024)
- O2 (MNXM735438; chebi:15379), O2, charge 0, SMILES O=O
- 9beta-pimara-7,15-dien-19-oate (MNXM2960; chebi:63659), C20H29O2, charge -1, SMILES C=C[C@]1(C)CC[C@@H]2C(=CC[C@@H]3[C@]2(C)CCC[C@]3(C)C(=O)[O-])C1
- [Oxidized NADPH---hemoprotein reductase] (MNXM729103; keggC:C03161)
- H2O (WATER; mnx:WATER), H2O, charge 0, SMILES [H]O[H]
EC numbers: 1.14.14.111 (9beta-pimara-7,15-diene oxidase)

The same reaction in each source database:
- KEGG R09864 (9beta-pimara-7,15-dien-19-al,[reduced NADPH---hemoprotein reductase]:oxygen 19-oxidoreductase): 9beta-Pimara-7,15-dien-19-al + Oxygen + [Reduced NADPH---hemoprotein reductase] <=> 9beta-Pimara-7,15-dien-19-oate + [Oxidized NADPH---hemoprotein reductase] + H2O
